EC 1.4.1.19: tryptophan dehydrogenase

Reaction catalysed:
- L-tryptophan + NAD(+) + H2O = indole-3-pyruvate + NH4(+) + NADH + H(+)
- L-tryptophan + NADP(+) + H2O = indole-3-pyruvate + NH4(+) + NADPH + H(+)
Other names: L-Trp-dehydrogenase; L-tryptophan dehydrogenase; TrpDH
Class: Oxidoreductases (EC 1.-.-.-) > Acting on the CH-NH2 group of donors (EC 1.4.-.-) > With NAD(+) or NADP(+) as acceptor (EC 1.4.1.-)
Rhea reactions: L-tryptophan + NAD(+) + H2O = indole-3-pyruvate + NH4(+) + NADH + H(+) (RHEA:13473); L-tryptophan + NADP(+) + H2O = indole-3-pyruvate + NH4(+) + NADPH + H(+) (RHEA:13477)

Swiss-Prot proteins (2 in 2 organisms):
- Nostoc punctiforme: nptrpdh (W8CV45)
- Nostoc punctiforme (strain ATCC 29133 / PCC 73102): Npun_R1275 (B2IXH4)
